(11Z)-3-oxo-hexadecenoyl-CoA (cpd33267) in ModelSEED biochemistry

formula C37H58N7O18P3S, charge -4, mass 1013.883; SMILES CCCC/C=C\CCCCCCCC(=O)CC(=O)SCCNC(=O)CCNC(=O)[C@H](O)C(C)(C)COP(=O)([O-])OP(=O)([O-])OC[C@H]1O[C@@H](n2cnc3c(N)ncnc32)[C@H](O)[C@@H]1OP(=O)([O-])[O-]; InChIKey LGTVDWICXIBIOI-UBPKJMQESA-J

Synonyms: (11Z)-3-oxohexadecenoyl-CoA; (11Z)-3-oxohexadecenoyl-coenzyme A(4-); 3-oxo-(11Z)-hexadecenoyl-CoA

MetaCyc CPD-17815; ChEBI 79021

Formed in:
- NAD + (11Z)-(S)-3-hydroxyhexadec-11-enoyl-CoA <=> NADH + H+ + (11Z)-3-oxo-hexadecenoyl-CoA (rxn45732)
- Acetyl-CoA + (9Z)-tetradecenoyl-CoA <=> CoA + (11Z)-3-oxo-hexadecenoyl-CoA (rxn47141)
- H+ + Malonyl-CoA + (9Z)-tetradecenoyl-CoA <=> CoA + CO2 + (11Z)-3-oxo-hexadecenoyl-CoA (rxn51536)